dithioholomycin (cpd34738) in ModelSEED biochemistry

formula C7H7N2O2S2, charge -1, mass 216.272; SMILES CC(=O)NC1=C(S)/C(=C\[S-])NC1=O; InChIKey LGIRKHAVJNMPDP-DUXPYHPUSA-M

Synonyms: reduced holomycin

MetaCyc CPD-18199

Formed in:
- Acetyl-CoA + dithioholothin => CoA + dithioholomycin (rxn43881)
Consumed in:
- O2 + H+ + dithioholomycin => H2O2 + 6-acetamido-1,2-dithiolo[4,3-b]pyrrol-5(4H)-one (rxn46326, EC 1.8.3.M1)